6-hydroxy-2,5,7,8-tetramethylchroman-2-carboxylic acid
Chlorocebus sabaeus, Comparative Toxicogenomics Database, MeSH C010643

Interactions in context:
- 6-hydroxy-2,5,7,8-tetramethylchroman-2-carboxylic acid inhibits the reaction [cobaltous chloride results in decreased expression of SOD3 mRNA] (PMID 19031313)
